Zur - Burkholderia
Burkholderia, RegPrecise 3

Biological process: Zinc homeostasis
Effector: Zinc ion, (Zn2+)
Regulator family: FUR
Regulator type: Transcription factor
Regulation mode: repressor
Genomes: Burkholderia mallei ATCC 23344 (7 genes); Burkholderia xenovorans LB400 (8 genes); Burkholderia vietnamiensis G4 (5 genes); Burkholderia pseudomallei K96243 (9 genes); Burkholderia cepacia AMMD (5 genes); Burkholderia phymatum STM815 (4 genes); Burkholderia sp. 383 (14 genes); Burkholderia glumae BGR1 (5 genes)
Most common sites: GCGCGGATACGTTATATCATCAC, CGGATGATATGTTATATCATCGT, GAAATGATATAACATATCGATAC, ATATTGATACGTTATATCGTTTC, ATCGAGATACGTTATATCATTGC, TGAATGTAATGATATAACATTCC

Regulated gene orthologs, most conserved first:
- zur (Zinc uptake regulation protein Zur): 8 of 8 genomes (BMA0329, Bxe_A0718, Bcep1808_2713, BPSL0825, Bamb_2647, Bphy_0488, Bcep18194_A5930, bglu_1g29530)
- znuA (Zinc ABC transporter, periplasmic-binding protein ZnuA): 8 of 8 genomes (BMA0328, Bxe_A0717, Bcep1808_2714, BPSL0824, Bamb_2648, Bphy_0487, Bcep18194_A5931, bglu_1g29540)
- znuC (Zinc ABC transporter, ATP-binding protein ZnuC): 8 of 8 genomes (BMA0327, Bxe_A0716, Bcep1808_2715, BPSL0823, Bamb_2649, Bphy_0486, Bcep18194_A5932, bglu_1g29550)
- znuB (Zinc ABC transporter, inner membrane permease protein ZnuB): 8 of 8 genomes (BMA0326, Bxe_A0715, Bcep1808_2716, BPSL0822, Bamb_2650, Bphy_0485, Bcep18194_A5933, bglu_1g29560)
- omr (Predicted zinc-related TonB-dependent outer membrane transporter): 6 of 8 genomes (BMAA0251, Bcep1808_4992, BPSS1850, Bamb_3871, Bcep18194_B1524, bglu_2g16600)
- omr1 (Predicted zinc-related TonB-dependent outer membrane transporter): 3 of 8 genomes (BMA2036, BPSL2724, Bcep18194_A4489)
- fecE (Iron-siderophore ABC transport system, ATP-binding protein): 3 of 8 genomes (BMA2035, BPSL2723, Bcep18194_A4490)
- fecC (Iron-siderophore ABC transport system, substrate-binding protein): 2 of 8 genomes (BPSL2722, Bcep18194_A4491)
- fecD (Iron-siderophore ABC transport system, permease protein): 2 of 8 genomes (BPSL2721, Bcep18194_A4492)
- omr2 (Predicted zinc-related TonB-dependent outer membrane transporter): 1 of 8 genomes (Bxe_B0900)
- exbB (Biopolymer transport protein, MotA/TolQ/ExbB proton channel family protein): 1 of 8 genomes (Bxe_B0899)
- exbD (Biopolymer transport protein ExbD/TolR): 1 of 8 genomes (Bxe_B0898)
- tonB (Biopolymer transport protein, TonB protein): 1 of 8 genomes (Bxe_B0897)
- yciC (Putative metal chaperone, involved in Zn homeostasis, GTPase of COG0523 family): 1 of 8 genomes (Bcep18194_B0316)
- folE2 (GTP cyclohydrolase I (EC 3.5.4.16) type 2): 1 of 8 genomes (Bcep18194_B0317)
- queD2 (6-pyruvoyl-tetrahydropterin synthase-like): 1 of 8 genomes (Bcep18194_B0318)
- can2 (Carbonic anhydrase): 1 of 8 genomes (Bcep18194_B0319)
- pyrC2 (Dihydroorotase (EC 3.5.2.3)): 1 of 8 genomes (Bcep18194_B0320)
